Organism: Homo sapiens
Modification: ubiquitination

Substrates and sites (the sources may list a subunit or partner of the modifying enzyme):
1. PCNA: Lys164 [SIGNOR; PMID 20937699]
2. TP53BP1: Lys1268 [SIGNOR; PMID 19228710]

Enzyme: RAD18
Protein name: E3 ubiquitin-protein ligase RAD18